CSAG1: innate immunity interactions
Curated in InnateDB. Organism: Homo sapiens.

APP physically associates with CSAG1 (physical association). protein array, PMID 21832049